Relations of Homo sapiens YY1AP1 in Comparative Toxicogenomics Database, through Pathway Commons
Gene-to-gene relations here were derived automatically, often by joining two papers through a shared chemical. They need not mean that one gene acts on the other.

YY1AP1 is affected by CGP 52608 [PMID 28238834]; Delta(9)-tetrahydrocannabinol [PMID 18454173]; FR900359 [PMID 37730182]; N(alpha)-methyl-L-tryptophan [PMID 31054353]; acrolein [PMID 32699268, 32845096]; aflatoxin B1 [PMID 27153756]; alpha-pinene [PMID 32699268]; cadmium atom [PMID 35301059]; cobalt dichloride [PMID 19320972]; cyclosporin A [PMID 20106945, 25562108]; doxorubicin [PMID 29803840]; methyl methanesulfonate [PMID 23649840]; ozone [PMID 32699268, 32845096]; phenobarbital [PMID 19159669]; urethane [PMID 28818685]; valproic acid [PMID 25979313]; volatile organic compound [PMID 32699268].
YY1AP1 is in a complex with RORA.